# Slc46a1
Organism: Mus musculus
Protein name: Proton-coupled folate transporter

Ligands in cell-cell communication lists:
- Heme: listed by MEBOCOST; metabolite transporter